Reaction: gamma-L-glutamyl-L-cysteine (MNXM735669) [side 1] = gamma-L-glutamyl-L-cysteine (MNXM735669) [side 2]
Mass and charge balanced. Transport between compartments.

The same reaction in each source database:
- BiGG: Gamma-L-Glutamyl-L-cysteine [model boundary] = Gamma-L-Glutamyl-L-cysteine [extracellular]

Names: Exchange of Gamma-L-Glutamyl-L-Cysteine

Source identifiers: BiGG EX_glucys_e
MetaNetX MNXR156777
